iCstr1116FB23 (BioModels MODEL2304270004): Fatty acid metabolism
Organism: Corynebacterium striatum
28 reactions and 13 genes.

1. Acetyl-CoA C-acetyltransferase, EC 2.3.1.9
   2 Acetyl-CoA ⇌ Acetoacetyl-CoA + Coenzyme A  (default)
   Genes: I6I73_08325 or I6I73_03375 or I6I73_04590
   Rhea 21036, 21037; KEGG R00238; MetaNetX MNXR95194

2. 3-hydroxyacyl-CoA dehydrogenase (acetoacetyl-CoA), EC 1.1.1.35
   Acetoacetyl-CoA + H+ + Nicotinamide adenine dinucleotide - reduced ⇌ (S)-3-Hydroxybutanoyl-CoA + Nicotinamide adenine dinucleotide  (default)
   Genes: I6I73_08315 or I6I73_03340
   Rhea 30799, 30800; KEGG R01975; MetaNetX MNXR100541

3. 3-hydroxyacyl-CoA dehydratase (3-hydroxybutanoyl-CoA), EC 4.2.1.150, 4.2.1.17, 4.2.1.55
   (S)-3-Hydroxybutanoyl-CoA ⇌ Crotonoyl-CoA + H2O  (default)
   Genes: I6I73_08330 or I6I73_03365
   Rhea 26558, 26559; KEGG R03026; MetaNetX MNXR97883

4. 3-hydroxyacyl-CoA dehydrogenase (acetoacetyl-CoA), EC 1.1.1.35
   (S)-3-Hydroxybutanoyl-CoA + Nicotinamide adenine dinucleotide → Acetoacetyl-CoA + H+ + Nicotinamide adenine dinucleotide - reduced  (default)
   Genes: I6I73_08315 or I6I73_03340
   Rhea 30799, 30800; KEGG R01975; MetaNetX MNXR100541

5. Acetyl-CoA C-acyltransferase (octanoyl-CoA) (r), EC 2.3.1.16, 2.3.1.9
   Acetyl-CoA + Octanoyl-CoA (n-C8:0CoA) ⇌ 3-Oxodecanoyl-CoA + Coenzyme A  (default)
   Rhea 31087, 31088; KEGG R03778; MetaNetX MNXR95198

6. 3-hydroxyacyl-CoA dehydrogenase (3-oxodecanoyl-CoA), EC 1.1.1.211, 1.1.1.35
   3-Oxodecanoyl-CoA + H+ + Nicotinamide adenine dinucleotide - reduced ⇌ (S)-3-Hydroxydecanoyl-CoA + Nicotinamide adenine dinucleotide  (default)
   Genes: I6I73_08315 or I6I73_04595
   Rhea 31187, 31188; KEGG R04743; MetaNetX MNXR100545

7. 3-hydroxyacyl-CoA dehydratase (3-hydroxydecanoyl-CoA), EC 4.2.1.17, 4.2.1.74
   (S)-3-Hydroxydecanoyl-CoA ⇌ Trans-Dec-2-enoyl-CoA + H2O  (default)
   Genes: I6I73_08330 or I6I73_03365
   Rhea 31191, 31192; KEGG R04744; MetaNetX MNXR97889

8. 3-hydroxyacyl-CoA dehydrogenase (3-oxodecanoyl-CoA), EC 1.1.1.211, 1.1.1.35
   (S)-3-Hydroxydecanoyl-CoA + Nicotinamide adenine dinucleotide → 3-Oxodecanoyl-CoA + H+ + Nicotinamide adenine dinucleotide - reduced  (default)
   Genes: I6I73_03340
   Rhea 31187, 31188; KEGG R04743; MetaNetX MNXR100545

9. Acetyl-CoA C-acyltransferase (tetradecanoyl-CoA) (r), EC 2.3.1.155, 2.3.1.16, 2.3.1.9
   Acetyl-CoA + Tetradecanoyl-CoA (n-C14:0CoA) ⇌ 3-Oxohexadecanoyl-CoA + Coenzyme A  (default)
   Rhea 18161, 18162; KEGG R03991; MetaNetX MNXR95203

10. 3-hydroxyacyl-CoA dehydrogenase (3-oxohexadecanoyl-CoA), EC 1.1.1.211, 1.1.1.35
   3-Oxohexadecanoyl-CoA + H+ + Nicotinamide adenine dinucleotide - reduced ⇌ (S)-3-Hydroxyhexadecanoyl-CoA + Nicotinamide adenine dinucleotide  (default)
   Genes: I6I73_08315 or I6I73_04595
   Rhea 31159, 31160; KEGG R04737; MetaNetX MNXR100548

11. 3-hydroxyacyl-CoA dehydratase (3-hydroxyhexadecanoyl-CoA), EC 4.2.1.17, 4.2.1.74
   (S)-3-Hydroxyhexadecanoyl-CoA ⇌ H2O + Trans-Hexadec-2-enoyl-CoA  (default)
   Genes: I6I73_08330 or I6I73_03365
   Rhea 31163, 31164; KEGG R04738; MetaNetX MNXR97892

12. 3-hydroxyacyl-CoA dehydrogenase (3-oxohexadecanoyl-CoA), EC 1.1.1.211, 1.1.1.35
   (S)-3-Hydroxyhexadecanoyl-CoA + Nicotinamide adenine dinucleotide → 3-Oxohexadecanoyl-CoA + H+ + Nicotinamide adenine dinucleotide - reduced  (default)
   Genes: I6I73_03340
   Rhea 31159, 31160; KEGG R04737; MetaNetX MNXR100548

13. Acetyl-CoA carboxylase, EC 6.4.1.2
   Acetyl-CoA + ATP + Bicarbonate → ADP + H+ + Malonyl CoA + Phosphate  (default)
   Genes: I6I73_04550 or I6I73_04805
   Rhea 11308, 11309; KEGG R00742; MetaNetX MNXR95219

14. Acyl-CoA dehydrogenase (dodecanoyl-CoA), EC 1.3.3.6, 1.3.8.7, 1.3.8.8, 1.3.99.-, 1.3.99.3
   Dodecanoyl-CoA (n-C12:0CoA) + Flavin adenine dinucleotide oxidized ⇌ Trans-Dodec-2-enoyl-CoA + Flavin adenine dinucleotide reduced + 2 H+  (default)
   Rhea 31039, 31040; KEGG R03857; MetaNetX MNXR95299

15. 3-hydroxyacyl-CoA dehydratase (3-hydroxydodecanoyl-CoA), EC 4.2.1.17, 4.2.1.74
   (S)-3-Hydroxydodecanoyl-CoA ⇌ Trans-Dodec-2-enoyl-CoA + H2O  (default)
   Genes: I6I73_08330 or I6I73_03365
   Rhea 31075, 31076; KEGG R04170; MetaNetX MNXR97890

16. 3-hydroxyacyl-CoA dehydratase (3-hydroxyhexanoyl-CoA), EC 4.2.1.17, 4.2.1.74
   (S)-3-Hydroxyhexanoyl-CoA ⇌ H2O + Trans-Hex-2-enoyl-CoA  (default)
   Genes: I6I73_08330 or I6I73_03365
   Rhea 30547, 30548; KEGG R04749; MetaNetX MNXR97886

17. 3-hydroxyacyl-CoA dehydratase (3-hydroxyoctanoyl-CoA), EC 4.2.1.17, 4.2.1.74
   (S)-3-Hydroxyoctanoyl-CoA ⇌ H2O + Trans-Oct-2-enoyl-CoA  (default)
   Genes: I6I73_08330 or I6I73_03365
   Rhea 31199, 31200; KEGG R04746; MetaNetX MNXR97888

18. 3-hydroxyacyl-CoA dehydratase (3-hydroxytetradecanoyl-CoA), EC 4.2.1.17, 4.2.1.74
   (S)-3-Hydroxytetradecanoyl-CoA ⇌ H2O + Trans-Tetradec-2-enoyl-CoA  (default)
   Genes: I6I73_08330 or I6I73_03365
   Rhea 31171, 31172; KEGG R04740; MetaNetX MNXR97891

19. Fatty-acid-CoA thioesterase (hexadecanoate), EC 3.1.2.2, 3.1.2.22
   H2O + Palmitoyl-CoA (n-C16:0CoA) → Coenzyme A + H+ + Hexadecanoate (n-C16:0)  (default)
   Genes: I6I73_09765 or I6I73_00665
   Rhea 16645, 16646; KEGG R01274; MetaNetX MNXR99131

20. Fatty acid  CoA ligase  hexadecanoate, EC 6.2.1.3
   ATP + Coenzyme A + Hexadecanoate (n-C16:0) → AMP + Palmitoyl-CoA (n-C16:0CoA) + Diphosphate  (default)
   Genes: I6I73_06180
   Rhea 30751, 30752; KEGG R01280; MetaNetX MNXR99153

21. 3-hydroxyacyl-CoA dehydrogenase (3-oxohexanoyl-CoA), EC 1.1.1.211, 1.1.1.35
   3-Oxohexanoyl-CoA + H+ + Nicotinamide adenine dinucleotide - reduced ⇌ (S)-3-Hydroxyhexanoyl-CoA + Nicotinamide adenine dinucleotide  (default)
   Genes: I6I73_08315 or I6I73_04595
   Rhea 31143, 31144; KEGG R04748; MetaNetX MNXR100543

22. 3-hydroxyacyl-CoA dehydrogenase (3-oxohexanoyl-CoA), EC 1.1.1.211, 1.1.1.35
   (S)-3-Hydroxyhexanoyl-CoA + Nicotinamide adenine dinucleotide → 3-Oxohexanoyl-CoA + H+ + Nicotinamide adenine dinucleotide - reduced  (default)
   Genes: I6I73_03340
   Rhea 31143, 31144; KEGG R04748; MetaNetX MNXR100543

23. 3-hydroxyacyl-CoA dehydrogenase (3-oxooctanoyl-CoA), EC 1.1.1.211, 1.1.1.35
   3-Oxooctanoyl-CoA + H+ + Nicotinamide adenine dinucleotide - reduced ⇌ (S)-3-Hydroxyoctanoyl-CoA + Nicotinamide adenine dinucleotide  (default)
   Genes: I6I73_08315 or I6I73_04595
   Rhea 31195, 31196; KEGG R04745; MetaNetX MNXR100544

24. 3-hydroxyacyl-CoA dehydrogenase (3-oxooctanoyl-CoA), EC 1.1.1.211, 1.1.1.35
   (S)-3-Hydroxyoctanoyl-CoA + Nicotinamide adenine dinucleotide → 3-Oxooctanoyl-CoA + H+ + Nicotinamide adenine dinucleotide - reduced  (default)
   Genes: I6I73_03340
   Rhea 31195, 31196; KEGG R04745; MetaNetX MNXR100544

25. 3-hydroxyacyl-CoA dehydrogenase (3-oxododecanoyl-CoA), EC 1.1.1.211, 1.1.1.35
   3-Oxododecanoyl-CoA + H+ + Nicotinamide adenine dinucleotide - reduced ⇌ (S)-3-Hydroxydodecanoyl-CoA + Nicotinamide adenine dinucleotide  (default)
   Genes: I6I73_08315 or I6I73_04595
   Rhea 31179, 31180; KEGG R04741; MetaNetX MNXR100546

26. 3-hydroxyacyl-CoA dehydrogenase (3-oxododecanoyl-CoA), EC 1.1.1.211, 1.1.1.35
   (S)-3-Hydroxydodecanoyl-CoA + Nicotinamide adenine dinucleotide → 3-Oxododecanoyl-CoA + H+ + Nicotinamide adenine dinucleotide - reduced  (default)
   Genes: I6I73_03340
   Rhea 31179, 31180; KEGG R04741; MetaNetX MNXR100546

27. 3-hydroxyacyl-CoA dehydrogenase (3-oxotetradecanoyl-CoA), EC 1.1.1.211, 1.1.1.35
   3-Oxotetradecanoyl-CoA + H+ + Nicotinamide adenine dinucleotide - reduced ⇌ (S)-3-Hydroxytetradecanoyl-CoA + Nicotinamide adenine dinucleotide  (default)
   Genes: I6I73_08315 or I6I73_04595
   Rhea 31167, 31168; KEGG R04739; MetaNetX MNXR100547

28. 3-hydroxyacyl-CoA dehydrogenase (3-oxotetradecanoyl-CoA), EC 1.1.1.211, 1.1.1.35
   (S)-3-Hydroxytetradecanoyl-CoA + Nicotinamide adenine dinucleotide → 3-Oxotetradecanoyl-CoA + H+ + Nicotinamide adenine dinucleotide - reduced  (default)
   Genes: I6I73_03340
   Rhea 31167, 31168; KEGG R04739; MetaNetX MNXR100547